SFMBT1 (Homo sapiens): relations recorded in Comparative Toxicogenomics Database
Pathway Commons computed the links between genes from records about chemicals. Many just mean that two genes share a chemical or a treatment in the cited papers.

SFMBT1 changes the state of CASP1 [PMID 18403674, 18604214, 23263486]; CCL2 [PMID 19158351, 23263486]; IL1B [PMID 18403674, 18604214, 21051542, 23263486, 36850003]; IL1RN [PMID 23263486, 36850003]; IL6 [PMID 23263486, 36850003]; PARP1 [PMID 23263486, 31152818]; PYCARD [PMID 23263486, 29960001]; TGFB1 [PMID 23263486, 27542954].
SFMBT1 controls production of 7,9-dihydro-1H-purine-2,6,8(3H)-trione [PMID 23263486].
SFMBT1 has its expression controlled by INS [PMID 28628672]; NOG [PMID 27188386].
SFMBT1 is affected by (-)-epigallocatechin 3-gallate [PMID 22079256]; 2,3,7,8-tetrachlorodibenzodioxine [PMID 21570461, 22574217, 32109520]; 3-isobutyl-1-methyl-7H-xanthine [PMID 28628672]; Aflatoxin B2 alpha [PMID 30157460]; Arsenic [PMID 32525701]; CGP 52608 [PMID 28238834]; acrylamide [PMID 32763439]; aflatoxin B1 [PMID 27153756, 30157460]; aristolochic acid A [PMID 33212167]; benzo[a]pyrene [PMID 27901495]; benzo[e]pyrene [PMID 30157460]; bisphenol A [PMID 28628672, 31601247]; bisphenol F [PMID 31601247]; caffeine [PMID 35688186]; cisplatin [PMID 27392435]; coumarin [PMID 35688186]; dexamethasone [PMID 28628672]; dioxygen [PMID 26516004]; disodium selenite [PMID 18175754]; dorsomorphin [PMID 27188386]; indometacin [PMID 28628672]; methapyrilene [PMID 30157460]; methyl methanesulfonate [PMID 23649840]; methylmercury chloride [PMID 28001369]; panobinostat [PMID 26272509, 27188386].
SFMBT1 is affected by phenylmercury acetate [PMID 26272509, 27188386]; potassium chromate [PMID 22079256]; sunitinib [PMID 31533062]; valproic acid [PMID 28001369].
SFMBT1 is in a complex with RORA.